(2Z)-2-hydroxypent-2-enedioyl-CoA (cpd34846) in ModelSEED biochemistry

formula C26H35N7O20P3S, charge -5, mass 890.579; SMILES CC(C)(COP(=O)([O-])OP(=O)([O-])OC[C@H]1O[C@@H](n2cnc3c(N)ncnc32)[C@H](O)[C@@H]1OP(=O)([O-])[O-])[C@@H](O)C(=O)NCCC(=O)NCCSC(=O)/C(O)=C/CC(=O)[O-]; InChIKey DHASOLOCEUYSAS-QPLPROHXSA-I

MetaCyc CPD-16851

Formed in:
- H2O + 5-oxo-2-furoyl-CoA => (2Z)-2-hydroxypent-2-enedioyl-CoA (rxn40722)
Consumed in:
- (2Z)-2-hydroxypent-2-enedioyl-CoA <=> 2-oxoglutaryl-CoA (rxn42279)